salmochelin degradation (MetaCyc pathway; reactions matched in BKMS-react)

- iron(III)-salmochelin esterase (EC 3.1.1.109): iron(III)-[diglucosyl-enterobactin] complex + H2O = iron(III)-[salmochelin S2] complex + H+
   note: natural substrates
   ids: MetaCyc RXN-20021; BRENDA BR52844
- iron(III)-salmochelin esterase (EC 3.1.1.109): iron(III)-[monoglucosyl-enterobactin] complex + H2O = iron(III)-[monoglucosyl-(2,3-dihydroxybenzoylserine)3] complex + H+
   note: natural substrates
   ids: MetaCyc RXN-20022; BRENDA BR52845
- iron(III)-salmochelin esterase (EC 3.1.1.109): iron(III)-[salmochelin S2] complex + H2O + H+ = iron(III)-[diglucosyl-(2,3-dihydroxybenzoylserine)2] complex + N-(2,3-dihydroxybenzoyl)-L-serine
   note: natural substrates
   ids: MetaCyc RXN-20011; BRENDA BR52846
- iron(III)-salmochelin esterase (EC 3.1.1.109): iron(III)-[salmochelin S2] complex + H2O + H+ = iron(III)-[salmochelin S1] complex + salmochelin SX
   note: natural substrates
   ids: MetaCyc RXN-20010; BRENDA BR52847
- iron(III)-salmochelin esterase (EC 3.1.1.109): iron(III)-[monoglucosyl-(2,3-dihydroxybenzoylserine)3] complex + H2O + H+ = iron(III)-[salmochelin S1] complex + N-(2,3-dihydroxybenzoyl)-L-serine
   note: natural substrates
   ids: MetaCyc RXN-20008; BRENDA BR52848
- iron(III)-salmochelin esterase (EC 3.1.1.109): iron(III)-[diglucosyl-(2,3-dihydroxybenzoylserine)2] complex + H2O + H+ = iron(III)-[salmochelin SX] complex + salmochelin SX
   note: natural substrates
   ids: MetaCyc RXN-20012; BRENDA BR52849
Gene names in square brackets are Swiss-Prot proteins with that EC number.